Reaction: UDPglucuronate + 8-Hydroxyquinoline <-> UDP + 8-Hydroxyquinoline glucuronide (SABIO-RK)

Homo sapiens: glucuronosyltransferase (EC 2.4.1.17), UGT1A9 (O60656). Source: Rapid simultaneous determination of metabolic clearance of multiple compounds catalyzed in vitro by recombinant human UDP-glucuronosyltransferases (PMID 15866534).
  - UDPglucuronate + 8-Hydroxyquinoline => UDP + 8-Hydroxyquinoline glucuronide; tissue liver; rate law Michaelis-Menten; recombinant; pH 7.4, 37 °C; Vmax 8.167e-10 mol s^-1 g^-1, concentration(UDPglucuronate) 0.001 M, Vmax/Km(8-Hydroxyquinoline) 0.0017 l g^-1 s^-1, concentration(unknown compound) 0.004 to 0.2 mg/ml, Km(8-Hydroxyquinoline) 4.8e-07 M, concentration(8-Hydroxyquinoline) 2.4e-07 to 2.4e-06 M
Homo sapiens: glucuronosyltransferase (EC 2.4.1.17), UGT2B7 (P16662). Source: Rapid simultaneous determination of metabolic clearance of multiple compounds catalyzed in vitro by recombinant human UDP-glucuronosyltransferases (PMID 15866534).
  - UDPglucuronate + 8-Hydroxyquinoline => UDP + 8-Hydroxyquinoline glucuronide; tissue liver; rate law Michaelis-Menten; recombinant; pH 7.4, 37 °C; concentration(unknown compound) 0.004 to 0.2 mg/ml, Vmax 6.183e-09 mol s^-1 g^-1, concentration(UDPglucuronate) 0.001 M, Vmax/Km(8-Hydroxyquinoline) 2e-05 l g^-1 s^-1, concentration(8-Hydroxyquinoline) 0.0001505 to 0.001505 M, Km(8-Hydroxyquinoline) 0.000301 M
Homo sapiens: glucuronosyltransferase (EC 2.4.1.17), UGT1A6 (P19224). Source: Rapid simultaneous determination of metabolic clearance of multiple compounds catalyzed in vitro by recombinant human UDP-glucuronosyltransferases (PMID 15866534).
  - UDPglucuronate + 8-Hydroxyquinoline => UDP + 8-Hydroxyquinoline glucuronide; tissue liver; rate law Michaelis-Menten; recombinant; pH 7.4, 37 °C; Vmax 1.175e-08 mol s^-1 g^-1, Vmax/Km(8-Hydroxyquinoline) 0.0018 l g^-1 s^-1, concentration(unknown compound) 0.004 to 0.2 mg/ml, concentration(UDPglucuronate) 0.001 M, concentration(8-Hydroxyquinoline) 3.25e-06 to 3.25e-05 M, Km(8-Hydroxyquinoline) 6.5e-06 M
Homo sapiens: glucuronosyltransferase (EC 2.4.1.17), UGT1A3 (P35503). Source: Rapid simultaneous determination of metabolic clearance of multiple compounds catalyzed in vitro by recombinant human UDP-glucuronosyltransferases (PMID 15866534).
  - UDPglucuronate + 8-Hydroxyquinoline => 8-Hydroxyquinoline glucuronide + UDP; tissue liver; rate law Michaelis-Menten; recombinant; pH 7.4, 37 °C; concentration(8-Hydroxyquinoline) 0.000247 to 0.00247 M, concentration(UDPglucuronate) 0.001 M, Vmax/Km(8-Hydroxyquinoline) 7.5e-07 l g^-1 s^-1, concentration(unknown compound) 0.004 to 0.2 mg/ml, Km(8-Hydroxyquinoline) 0.000494 M, Vmax 3.667e-10 mol s^-1 g^-1
Homo sapiens: glucuronosyltransferase (EC 2.4.1.17), UGT2B15 (P54855). Source: Rapid simultaneous determination of metabolic clearance of multiple compounds catalyzed in vitro by recombinant human UDP-glucuronosyltransferases (PMID 15866534).
  - UDPglucuronate + 8-Hydroxyquinoline => UDP + 8-Hydroxyquinoline glucuronide; tissue liver; rate law Michaelis-Menten; recombinant; pH 7.4, 37 °C; Vmax/Km(8-Hydroxyquinoline) 3.5e-05 l g^-1 s^-1, Km(8-Hydroxyquinoline) 1.6e-05 M, concentration(unknown compound) 0.004 to 0.2 mg/ml, concentration(UDPglucuronate) 0.001 M, Vmax 5.5e-10 mol s^-1 g^-1, concentration(8-Hydroxyquinoline) 8e-06 to 8e-05 M